Organisms with evidence: Arabidopsis thaliana
Source: PlantCyc 17.0

Reactions in order:
1. D-glucopyranose 6-phosphate => 1D-myo-inositol 3-monophosphate (EC 5.5.1.4)
   enzyme: Ins(3)P1 synthase [Arabidopsis thaliana], encoded by AT2G22240
   enzyme: 1L-inositol 1-phosphate synthase [Lilium longiflorum], gene not recorded; inhibited by NADH (competitive), 2-deoxyglucose 6-phosphate (competitive); evidence: PMID 6736020. Note: The activity of the Lilium longifolium MIPS, Ins(3)P1 synthase was extracted and partially purified from mature pollen. This enzyme is homomultimeric (most likely homotrimeric) [PMID 6736020]. The enzyme has a broad pH optimum from 7.8 to 8.5, has an absolute requirement for NAD+, and appears to have no bound coenzyme [PMID 6736020]. The Km value for NAD+ is 2.4 μM.
   enzyme: inositol-1-phosphate synthase [Arabidopsis thaliana], encoded by AT4G39800
   enzyme: myo-inositol-3-monophosphate synthase [Zea mays], encoded by MIPS; evidence: PMID 15237968. Note: The activity of the Ins(3)P1 synthase (also known as MIPS or myo-inositol phosphate synthase) encoded by the Zea mays MIPS gene was detected in crude extracts of developing maize kernels. The activity of this protein is decreased in maize mutant lpa1-1, although it was shown that the MIPS gene sequence was the same as in wildtype maize. It was postulated that the mutation might affect gene expression regulation through modifications of the promoter region or in a regulatory element located elsewhere in the genome.
2. 1D-myo-inositol 3-monophosphate + H2O => myo-inositol + phosphate (EC 3.1.3.25)
   enzyme: inositol-1(or 4)-monophosphatase [Arabidopsis thaliana], encoded by VTC4 (AT3G02870); evidence: PMID 15550539, 16595667, 19339506. Note: The enzyme was partially purified from Arabidopsis shoots. The enzyme has an absolute dependency on Mg2+. The corresponding gene was identified to be AT3G02870. Mutant plants show a 50% reduction of total ascorbate concentration. Recombinant VTC4 (At3g02870) was shown a multi-functional enzyme. In addition to L-galactose 1-phosphate, both D-myo-inositol 3-phosphate and D-myo-inositol 1-phosphate are also good substrates of the recombinant protein.
   enzyme: myo-inositol 3-phosphate monophosphatase [Arabidopsis thaliana], encoded by HISN7 (AT4G39120); located in chloroplast; evidence: PMID 19339506, 20023146. Note: HISN7/IMPL2 encodes a mulitfunctional enzyme that is involved in histidine biosynthesis. Its ability to dephosphorylate histidinol-phosphaste was demonstrated through functional complementation of a Streptomyces coelicolor hisN mutant. A conserved glycine residue, Gly195, is required for this activity. In addition, loss of this gene caused embryonic lethality in homozygous mutants that could be partially overcome through exogenous supplementation of histidine indicating that no other genes are functionally redundant with HISN7/IMPL2, at least in the developing embryo. Recombinant HISN7/IMPL2 protein has also been shown to accept L-galactose 1-phosphate, D-myo-inositol 3-phosphate and D-myo-inositol 1-phosphate as good substrates for desphosphorylation. However, an in vivo role for HISN7/IMPL2 in myo-inositol and ascorbate metabolism has not yet been demonstrated. Expression studies show that this gene is expressed throughout the plant across multiple developmental stages. The lowest level of expression is reported in the pollen. A similar expression pattern has been observed for other genes in the histidine biosynthetic pathway. In addition, like other participants in the pathway, this enzyme is localized in the chloroplast.
   enzyme: inositol-1(or 4)-monophosphatase [Arabidopsis thaliana], encoded by AT1G31190

Genes (6): AT2G22240, AT4G39800, MIPS, VTC4, HISN7, AT1G31190

This is the pathway myo-inositol biosynthesis

Identifier: PWY-2301
Pathway class: Cyclitol Biosynthesis
Linked pathways: myo-inositol -> D-myo-inositol (1,4,5)-trisphosphate biosynthesis
Expected taxonomic range: Eukaryota; Bacteria; Archaea
References: PMID 14550537, 12220406, 11544359, 10889206, 1848220

Summary:
Inositol is the generic name for 1,2,3,4,5,6-cyclohexanehexol. Epimerization of the six hydroxyl groups results in nine stereoisomers. myo-Inositol is the physiologically most common tereoisomer and is abundantly (but not universally) distributed throughout much of the biological system. myo-Inositol is an essential polyol in eukaryotes, where its phospholipid derivative phosphatidylinositol (PI) is an important constituent of phospholipid membranes. PI is also cleaved by phospholipase C to generate inositol phosphate (IP) and diacyglycerol, both of which are central cell signalling molecules. In prokaryotes inositol is not as widely spread as in eukaryotes. While it is commonly found in archaebacteria, where its derivatives serve an important role in osmotic protection at high temperatures [PMID 12220406], it is absent (or present in very low amounts) from most eubacteria, with the exception of the Actinomycetales group, which includes the streptomycetes, corynebacteria and mycobacteria. In these organisms a phosphorylated inositol is an intermediate in the synthesis of a major thiol called mycothiol [PMID 11544359]. Mycothiol is important in maintaining the redox balance in the cell, in protection from oxidative stress, and in cysteine storage. In addition, the corynebacteria and mycobacteria produce several cell wall lipoglycans from PI. In these compounds the lipid moieties which are attached to the PI act as anchors in the cell envelope. PI-containing molecules have been shown to be essential for growth of the fast-growing species Mycobacterium smegmatis, as mutants lacking PI synthase are not viable [PMID 10889206]. In most other eubacteria inositol compounds (small soluble molecules or lipids) are undetected or represent very minor components. Earlier work found that various strains of Escherichia coli, Salmonella enterica enterica serovar Typhimurium and Pseudomonas sp. did not contain any PI [PMID 4552305, 844323]. Later work discovered readily measurable amounts of PI and PI synthase in Pseudomonas syringae, Pantoea agglomerans, and Ice+ strains of Escherichia coli (these are strains that promote ice-nucleation) [PMID 1848220]. However, phosphatidylinositol in these Escherichia coli strains represents less than 0.01% of total phospholipid in the cells [PMID 1848220]. In all myo-inositol-producing organisms studied to date myo-inositol is produced via dephosphorylation of L-myo-inositol 1-phosphate, which is generated from glucose 6-phosphate in a rate-limiting step by L-myo-inositol 1-phosphate synthase (MIPS).
